Enzyme: ELM1
Species: Saccharomyces cerevisiae
Database: iPTMnet
Note: the organism is that of the substrates

Substrates (phosphorylation sites) (4):
- GPA1 (guanine nucleotide-binding protein subunit alpha): S200 (PhosphoGRID); PMID 17330950, 17563356, 21177495, 21521692
- HSL1 (protein kinase HSL1): T273 (PhosphoGRID); PMID 18768748
- KIN4 (putative serine/threonine protein kinase KIN4): T209 (PhosphoGRID); PMID 20855503
- SNF1 (AMP-activated serine/threonine-protein kinase catalytic subunit SNF1): T210 (PhosphoGRID); PMID 12748292, 12847291, 1468623, 19779198, 20170726, 9600950
